Reduced, GABA-A receptor activation
Key event 1415, AOP-Wiki

Level of organisation: Molecular
Upstream events: Decreased, GABA; Increased, RDX dose
Downstream events: Decreased, intracellular chloride

Part of:
- presynaptic neuron 2 repression to epilepsy (AOP 231, as key event)